Organism: Homo sapiens
Source: CellChatDB complex, pathway

Members (8):
- CD1D, CD209, CD8A, CEACAM1, CEACAM5, CEACAM6, CEACAM8, SELE

Category: CEACAM